Organisms with evidence: Blastochloris viridis
Source: MetaCyc
The source copy stores no step order; order and directions below are inferred from shared metabolites.

Reactions in order:
1. 3,8-divinyl chlorophyllide a + ATP + 2 reduced ferredoxin [iron-sulfur] cluster + H2O + H+ => bacteriochlorophyllide g + ADP + 2 oxidized ferredoxin [iron-sulfur] cluster + phosphate (EC 1.3.7.14)
   enzyme: 3,8-divinyl-chlorophyllide a reductase [Blastochloris viridis], encoded by bchX (M1VAY3) + bchY (M1V1S0) + bchZ (M1VMC6); cofactors: a [4Fe-4S] iron-sulfur cluster
2. bacteriochlorophyllide g + H2O => 3-deacetyl-3-(1-hydroxyethyl)-bacteriochlorophyllide g (EC 4.2.1.165)
   enzyme: bacteriochlorophyllide g 3^1-hydratase [Blastochloris viridis], encoded by bchF (A0A182D0P3)
3. 3-deacetyl-3-(1-hydroxyethyl)-bacteriochlorophyllide g + NAD+ => bacteriochlorophyllide b + NADH + H+ (EC 1.1.1.396)
   enzyme: bacteriochlorophyllide b dehydrogenase [Blastochloris viridis], encoded by bchC (A0A0H5B816)
4. bacteriochlorophyllide b + geranylgeranyl diphosphate + H+ => geranylgeranyl bacteriochlorophyllide b + diphosphate (EC 2.5.1.133)
   enzyme: bacteriochlorophyll b synthase [Blastochloris viridis], encoded by bchG (A0A182CYR2)
5. geranylgeranyl bacteriochlorophyllide b + NADPH + H+ => dihydrogeranylgeranyl bacteriochlorophyllide b + NADP+
   enzyme: geranylgeranyl-bacteriochlorophyll b reductase [Blastochloris viridis], encoded by bchP (A0A0H5B846)
6. dihydrogeranylgeranyl bacteriochlorophyllide b + NADPH + H+ => tetrahydrogeranylgeranyl bacteriochlorophyllide b + NADP+
   enzyme: geranylgeranyl-bacteriochlorophyll b reductase [Blastochloris viridis], encoded by bchP (A0A0H5B846)
7. tetrahydrogeranylgeranyl bacteriochlorophyllide b + NADPH + H+ => bacteriochlorophyll b + NADP+
   enzyme: geranylgeranyl-bacteriochlorophyll b reductase [Blastochloris viridis], encoded by bchP (A0A0H5B846)

Genes (7): bchX, bchY, bchZ, bchF, bchC, bchG, bchP

This is the pathway bacteriochlorophyll b biosynthesis

Identifier: PWY-7762
Pathway class: Chlorophyll Biosynthesis
Expected taxonomic range: Bacteria
Key reactions: 3,8-divinyl-chlorophyllide a reductase
